SGD1 (SGD:S000004328)
GO-CAM causal activity model. Organism: Saccharomyces cerevisiae S288C.

Annotated activities:
- SGD1 acts in hyperosmotic response [genetic interaction: PMID 12073033]
- SGD1 acts in ribosomal small subunit biogenesis [mutant phenotype: PMID 19806183]
- SGD1 has no recorded molecular function [no data found: GO_REF:0000015]
Other statements:
- SGD1 (located in nucleolus) [direct assay: PMID 11042259]
- SGD1 (located in nucleus) [direct assay: PMID 11042259]
- SGD1 (part of FAL1-SGD1 complex) [physical interaction: PMID 21576267]